TLK2: pathway-derived functional interactions
Reactome functional interaction network. Organism: Homo sapiens.

TLK2 is acted on by [expression control] EP300.